MNXR173570: R08598

Reaction: dTDP-4-oxo-2,6-dideoxy-L-mannose (MNXM2520) = dTDP 1-ester with (6S)-5,6-dihydro-4-hydroxy-6-methyl-5-oxo-2H-pyran (MNXM5141)
Not balanced or not checked.

The same reaction in each source database:
- ModelSEED rxn15758 (R08598): 2 H+ + dTDP 1-ester with (6S)-5,6-dihydro-4-hydroxy-6-methyl-5-oxo-2H-pyran = dTDP-4-oxo-2,6-dideoxy-L-mannose
